Organism: Escherichia coli K-12 MG1655
General function: response to oxidative stress

Gene Ontology
Function: response to oxidative stress

Protein: Uncharacterized protein YfdS (yfdS, b2362, UniProt P76515)